Stewart2009_ActionPotential_PurkinjeFibreCells (BioModels MODEL1006230012)

Publication: PMID 19414454, doi:doi:10.1098/rsta.2008.0283

This a model from the article:
Mathematical models of the electrical action potential of Purkinje fibre cells.
Philip Stewart, Oleg V. Aslanidi, Denis Noble, Penelope J. Noble, Mark R. Boyett and Henggui Zhang. Phil. Trans. R. Soc. A 13 June 2009 vol. 367 no. 1896 2225-2255 doi:10.1098/rsta.2008.0283 ,
Abstract:
Early development of ionic models for cardiac myocytes, from the pioneering modification of the Hodgkin–Huxley giant squid axon model by Noble to the iconic DiFrancesco–Noble model integrating voltage-gated ionic currents, ion pumps and exchangers, Ca2+ sequestration and Ca2+-induced Ca2+ release, provided a general description for a mammalian Purkinje fibre (PF) and the framework for modern cardiac models. In the past two decades, development has focused on tissue-specific models with an emphasis on the sino-atrial (SA) node, atria and ventricles, while the PFs have largely been neglected. However, achieving the ultimate goal of creating a virtual human heart will require detailed models of all distinctive regions of the cardiac conduction system, including the PFs, which play an important role in conducting cardiac excitation and ensuring the synchronized timing and sequencing of ventricular contraction. In this paper, we present details of our newly developed model for the human PF cell including validation against experimental data. Ionic mechanisms underlying the heterogeneity between the PF and ventricular action potentials in humans and other species are analysed. The newly developed PF cell model adds a new member to the family of human cardiac cell models developed previously for the SA node, atrial and ventricular cells, which can be incorporated into an anatomical model of the human heart with details of its electrophysiological heterogeneity and anatomical complexity.
This model was taken from the CellML repository and automatically converted to SBML.
The original model was: CellMLdetails
The original CellML model was created by:
Penny Noble
The University of Oxford


Rules and equations
- d(V_membrane)/dt = (-1) / 1 * (i_K1 + i_to + i_sus + i_Kr + i_Ks + i_CaL + i_NaK + i_Na + i_b_Na + i_NaCa + i_b_Ca + i_p_K + i_p_Ca + i_f)
- d(y)/dt = (y_inf - y) / tau_y
- d(Xr1)/dt = (xr1_inf - Xr1) / tau_xr1
- d(Xr2)/dt = (xr2_inf - Xr2) / tau_xr2
- d(Xs)/dt = (xs_inf - Xs) / tau_xs
- d(m)/dt = (m_inf - m) / tau_m
- d(h)/dt = (h_inf - h) / tau_h
- d(j)/dt = (j_inf - j) / tau_j
- d(d_L_type_Ca_current_d_gate)/dt = (d_inf - d_L_type_Ca_current_d_gate) / tau_d
- d(f)/dt = (f_inf - f) / tau_f
- d(f2)/dt = (f2_inf - f2) / tau_f2
- d(fCass)/dt = (fCass_inf - fCass) / tau_fCass
- d(s)/dt = (s_inf - s) / tau_s
- d(r)/dt = (r_inf - r) / tau_r
- d(R_prime)/dt = (-k2) * Ca_ss_calcium_dynamics * R_prime + k4 * (1 - R_prime)
- d(Ca_i)/dt = Ca_i_bufc * ((i_leak - i_up) * V_sr / V_c + i_xfer - 1 * (i_b_Ca + i_p_Ca - 2 * i_NaCa) * Cm / (2 * 1 * V_c * F))
- d(Ca_SR)/dt = Ca_sr_bufsr * (i_up - (i_rel + i_leak))
- d(Ca_ss_calcium_dynamics)/dt = Ca_ss_bufss * ((-1) * i_CaL * Cm / (2 * 1 * V_ss * F) + i_rel * V_sr / V_ss - i_xfer * V_c / V_ss)
- d(Na_i)/dt = (-1) * (i_Na + i_b_Na + i_f_Na + 3 * i_NaK + 3 * i_NaCa) / (1 * V_c * F) * Cm
- d(K_i)/dt = (-1) * (i_K1 + i_to + i_f_K + i_sus + i_Kr + i_Ks + i_p_K - 2 * i_NaK) / (1 * V_c * F) * Cm
- E_Na = R * T / F * ln(Na_o / Na_i)
- E_K = R * T / F * ln(K_o / K_i)
- E_Ks = R * T / F * ln((K_o + P_kna * Na_o) / (K_i + P_kna * Na_i))
- E_Ca = 0.5 * R * T / F * ln(Ca_o / Ca_i)
- i_f_Na = y * g_f_Na * (V_membrane - E_Na)
- i_f_K = y * g_f_K * (V_membrane - E_K)
- i_f = i_f_Na + i_f_K
- y_inf = 1 / (1 + exp((V_hyperpolarization_activated_current_y_gate + 80.6) / 6.8))
- alpha_y = 1 * exp(-2.9 - 0.04 * V_hyperpolarization_activated_current_y_gate)
- beta_y = 1 * exp(3.6 + 0.11 * V_hyperpolarization_activated_current_y_gate)
- tau_y = 4000 / (alpha_y + beta_y)
- xK1_inf = 1 / (1 + exp(0.1 * (V_membrane + 75.44)))
- i_K1 = g_K1 * xK1_inf * (V_membrane - 8 - E_K)
- i_Kr = g_Kr * sqrt(K_o / 5.4) * Xr1 * Xr2 * (V_membrane - E_K)
- xr1_inf = 1 / (1 + exp((-26 - V_rapid_time_dependent_potassium_current_Xr1_gate) / 7))
- alpha_xr1 = 450 / (1 + exp((-45 - V_rapid_time_dependent_potassium_current_Xr1_gate) / 10))
- beta_xr1 = 6 / (1 + exp((V_rapid_time_dependent_potassium_current_Xr1_gate + 30) / 11.5))
- tau_xr1 = 1 * alpha_xr1 * beta_xr1
- xr2_inf = 1 / (1 + exp((V_rapid_time_dependent_potassium_current_Xr2_gate + 88) / 24))
- alpha_xr2 = 3 / (1 + exp((-60 - V_rapid_time_dependent_potassium_current_Xr2_gate) / 20))
- beta_xr2 = 1.12 / (1 + exp((V_rapid_time_dependent_potassium_current_Xr2_gate - 60) / 20))
- tau_xr2 = 1 * alpha_xr2 * beta_xr2
- i_Ks = g_Ks * Xs^2 * (V_membrane - E_Ks)
- xs_inf = 1 / (1 + exp((-5 - V_slow_time_dependent_potassium_current_Xs_gate) / 14))
- alpha_xs = 1400 / sqrt(1 + exp((5 - V_slow_time_dependent_potassium_current_Xs_gate) / 6))
- beta_xs = 1 / (1 + exp((V_slow_time_dependent_potassium_current_Xs_gate - 35) / 15))
- tau_xs = 1 * alpha_xs * beta_xs + 80
- i_Na = g_Na * m^3 * h * j * (V_membrane - E_Na)
- m_inf = 1 / (1 + exp((-56.86 - V_fast_sodium_current_m_gate) / 9.03))^2
- alpha_m = 1 / (1 + exp((-60 - V_fast_sodium_current_m_gate) / 5))
- beta_m = 0.1 / (1 + exp((V_fast_sodium_current_m_gate + 35) / 5)) + 0.1 / (1 + exp((V_fast_sodium_current_m_gate - 50) / 200))
- tau_m = 1 * alpha_m * beta_m
- h_inf = 1 / (1 + exp((V_fast_sodium_current_h_gate + 71.55) / 7.43))^2
- alpha_h = {0.057 * exp((-(V_fast_sodium_current_h_gate + 80)) / 6.8) if V_fast_sodium_current_h_gate < -40; otherwise 0}
- beta_h = {2.7 * exp(0.079 * V_fast_sodium_current_h_gate) + 310000 * exp(0.3485 * V_fast_sodium_current_h_gate) if V_fast_sodium_current_h_gate < -40; otherwise 0.77 / (0.13 * (1 + exp((V_fast_sodium_current_h_gate + 10.66) / (-11.1))))}
- tau_h = 1 / (alpha_h + beta_h)
- j_inf = 1 / (1 + exp((V_fast_sodium_current_j_gate + 71.55) / 7.43))^2
- alpha_j = {((-25428) * exp(0.2444 * V_fast_sodium_current_j_gate) - 6.948e-06 * exp((-0.04391) * V_fast_sodium_current_j_gate)) * (V_fast_sodium_current_j_gate + 37.78) / 1 / (1 + exp(0.311 * (V_fast_sodium_current_j_gate + 79.23))) if V_fast_sodium_current_j_gate < -40; otherwise 0}
- beta_j = {0.02424 * exp((-0.01052) * V_fast_sodium_current_j_gate) / (1 + exp((-0.1378) * (V_fast_sodium_current_j_gate + 40.14))) if V_fast_sodium_current_j_gate < -40; otherwise 0.6 * exp(0.057 * V_fast_sodium_current_j_gate) / (1 + exp((-0.1) * (V_fast_sodium_current_j_gate + 32)))}
- tau_j = 1 / (alpha_j + beta_j)
- i_b_Na = g_bna * (V_membrane - E_Na)
- i_CaL = g_CaL * d_calcium_dynamics * f * f2 * fCass * 4 * (V_membrane - 15) * F^2 / (R * T) * (0.25 * Ca_ss_calcium_dynamics * exp(2 * (V_membrane - 15) * F / (R * T)) - Ca_o) / (exp(2 * (V_membrane - 15) * F / (R * T)) - 1)
- d_inf = 1 / (1 + exp((-8 - V_L_type_Ca_current_d_gate) / 7.5))
- alpha_d = 1.4 / (1 + exp((-35 - V_L_type_Ca_current_d_gate) / 13)) + 0.25
- beta_d = 1.4 / (1 + exp((V_L_type_Ca_current_d_gate + 5) / 5))
- gamma_d = 1 / (1 + exp((50 - V_L_type_Ca_current_d_gate) / 20))
- tau_d = 1 * alpha_d * beta_d + gamma_d
- f_inf = 1 / (1 + exp((V_L_type_Ca_current_f_gate + 20) / 7))
- tau_f = 1102.5 * exp((-(V_L_type_Ca_current_f_gate + 27)^2) / 225) + 200 / (1 + exp((13 - V_L_type_Ca_current_f_gate) / 10)) + 180 / (1 + exp((V_L_type_Ca_current_f_gate + 30) / 10)) + 20
- f2_inf = 0.67 / (1 + exp((V_L_type_Ca_current_f2_gate + 35) / 7)) + 0.33
- tau_f2 = 562 * exp((-(V_L_type_Ca_current_f2_gate + 27)^2) / 240) + 31 / (1 + exp((25 - V_L_type_Ca_current_f2_gate) / 10)) + 80 / (1 + exp((V_L_type_Ca_current_f2_gate + 30) / 10))
- fCass_inf = 0.6 / (1 + (Ca_ss_L_type_Ca_current_fCass_gate / 0.05)^2) + 0.4
- tau_fCass = 80 / (1 + (Ca_ss_L_type_Ca_current_fCass_gate / 0.05)^2) + 2
- i_b_Ca = g_bca * (V_membrane - E_Ca)
- i_to = g_to * r * s * (V_membrane - E_K)
- s_inf = 1 / (1 + exp((V_transient_outward_current_s_gate + 27) / 13))
- tau_s = 85 * exp((-(V_transient_outward_current_s_gate + 25)^2) / 320) + 5 / (1 + exp((V_transient_outward_current_s_gate - 40) / 5)) + 42
- r_inf = 1 / (1 + exp((20 - V_transient_outward_current_r_gate) / 13))
- tau_r = 10.45 * exp((-(V_transient_outward_current_r_gate + 40)^2) / 1800) + 7.3
- i_sus = g_sus * a * (V_membrane - E_K)
- a = 1 / (1 + exp((5 - V_membrane) / 17))
- i_NaK = P_NaK * K_o / (K_o + K_mk) * Na_i / (Na_i + K_mNa) / (1 + 0.1245 * exp((-0.1) * V_membrane * F / (R * T)) + 0.0353 * exp((-V_membrane) * F / (R * T)))
- i_NaCa = K_NaCa * (exp(gamma * V_membrane * F / (R * T)) * Na_i^3 * Ca_o - exp((gamma - 1) * V_membrane * F / (R * T)) * Na_o^3 * Ca_i * alpha) / ((Km_Nai^3 + Na_o^3) * (Km_Ca + Ca_o) * (1 + K_sat * exp((gamma - 1) * V_membrane * F / (R * T))))
- i_p_Ca = g_pCa * Ca_i / (Ca_i + K_pCa)
- i_p_K = g_pK * (V_membrane - E_K) / (1 + exp((25 - V_membrane) / 5.98))
- i_rel = V_rel * O * (Ca_SR - Ca_ss_calcium_dynamics)
- i_up = Vmax_up / (1 + K_up^2 / Ca_i^2)
- i_leak = V_leak * (Ca_SR - Ca_i)
- i_xfer = V_xfer * (Ca_ss_calcium_dynamics - Ca_i)
- O = k1 * Ca_ss_calcium_dynamics^2 * R_prime / (k3 + k1 * Ca_ss_calcium_dynamics^2)
- k1 = k1_prime / kcasr
- k2 = k2_prime * kcasr
- kcasr = max_sr - (max_sr - min_sr) / (1 + (EC / Ca_SR)^2)
- Ca_i_bufc = 1 / (1 + Buf_c * K_buf_c / (Ca_i + K_buf_c)^2)
- Ca_sr_bufsr = 1 / (1 + Buf_sr * K_buf_sr / (Ca_SR + K_buf_sr)^2)
- Ca_ss_bufss = 1 / (1 + Buf_ss * K_buf_ss / (Ca_ss_calcium_dynamics + K_buf_ss)^2)

Parameters
V_membrane (V) = -74.7924; R = 8314.47; T = 310; F = 96485.3; Cm = 0.185; V_c = 0.016404; P_kna = 0.03; g_f_Na = 0.0145654; g_f_K = 0.0234346; y = 0.00392567; V_hyperpolarization_activated_current_y_gate (V); time_hyperpolarization_activated_current_y_gate (time)
g_K1 = 0.065; g_Kr = 0.0918; Xr1 = 0.542504; V_rapid_time_dependent_potassium_current_Xr1_gate (V); time_rapid_time_dependent_potassium_current_Xr1_gate (time); Xr2 = 0.365248; V_rapid_time_dependent_potassium_current_Xr2_gate (V); time_rapid_time_dependent_potassium_current_Xr2_gate (time); g_Ks = 0.2352; Xs = 0.0591727; V_slow_time_dependent_potassium_current_Xs_gate (V); time_slow_time_dependent_potassium_current_Xs_gate (time)
g_Na = 130.574; m = 0.0145684; V_fast_sodium_current_m_gate (V); time_fast_sodium_current_m_gate (time); h = 0.227796; V_fast_sodium_current_h_gate (V); time_fast_sodium_current_h_gate (time); j = 0.0427526; V_fast_sodium_current_j_gate (V); time_fast_sodium_current_j_gate (time); g_bna = 0.00029; g_CaL = 3.98e-05
d_L_type_Ca_current_d_gate (d) = 0.000135999; V_L_type_Ca_current_d_gate (V); time_L_type_Ca_current_d_gate (time); f = 0.522415; V_L_type_Ca_current_f_gate (V); time_L_type_Ca_current_f_gate (time); f2 = 0.771495; V_L_type_Ca_current_f2_gate (V); time_L_type_Ca_current_f2_gate (time); fCass = 0.977537; Ca_ss_L_type_Ca_current_fCass_gate (Ca_ss); V_L_type_Ca_current_fCass_gate (V)
time_L_type_Ca_current_fCass_gate (time); g_bca = 0.000592; g_to = 0.08184; s = 0.857245; V_transient_outward_current_s_gate (V); time_transient_outward_current_s_gate (time); r = 0.000811807; V_transient_outward_current_r_gate (V); time_transient_outward_current_r_gate (time); g_sus = 0.0227; P_NaK = 2.724; K_mk = 1
K_mNa = 40; K_NaCa = 1000; K_sat = 0.1; alpha = 2.5; gamma = 0.35; Km_Ca = 1.38; Km_Nai = 87.5; g_pCa = 0.1238; K_pCa = 0.0005; g_pK = 0.0146; Ca_i = 0.000171797; Ca_o = 2
Ca_SR = 3.26783; Ca_ss_calcium_dynamics (Ca_ss) = 0.000670217; R_prime = 0.821504; k1_prime = 0.15; k2_prime = 0.045; k3 = 0.06; k4 = 0.005; EC = 1.5; max_sr = 2.5; min_sr = 1; V_rel = 0.102; V_xfer = 0.0038
K_up = 0.00025; V_leak = 0.00036; Vmax_up = 0.006375; Buf_c = 0.2; K_buf_c = 0.001; Buf_sr = 10; K_buf_sr = 0.3; Buf_ss = 0.4; K_buf_ss = 0.00025; V_sr = 0.001094; V_ss = 5.468e-05; d_calcium_dynamics (d)
Na_i = 8.6064; Na_o = 140; K_i = 136.93; K_o = 5.4